probable cytochrome c1 precursor (PA4429)

Organism: Pseudomonas aeruginosa PAO1
Location: Unknown
Specific function: electron carrier activity, heme binding, iron ion binding

Gene Ontology:
Function: electron carrier activity; heme binding; iron ion binding